# The EXP2 Nanopore (EXP2-NP) Family (TC 1.D.160)

Transporter Classification Database family. Class 1: Channels/Pores; subclass 1.D: Non-Ribosomally Synthesized Channels.

The EXP2 Nanopore (EXP2-NP) Family EXP2, the transmembrane protein of a translocon from malaria parasites has pore-forming properties in the lipid bilayer and forms a nanopore with a diameter of 2.5 nm assembled from 7 monomers. Using the EXP2 nanopore allowed detection of poly-L-lysine (PLL) at a single-molecule level. The EXP2 nanopore has sufficient resolution to distinguish the difference in molecular weight between two individual PLL, long PLL (MW: 30,000-70,000) and short PLL (MW: 10,000) and thus functions as a peptide-detectable nanopore (Miyagi et al. 2021). See family 3.A.26 and system 3.A.26.1.1 for more details.